MNXR122923: beta-ketoacyl-[acyl-carrier-protein] synthase I

Reaction: malonyl-CoA + H(+) + O-(S-hexanoylpantetheine-4'-phosphoryl)-L-serine residue = CO2 + CoA + O-(S-3-oxooctanoylpantetheine-4'-phosphoryl)-L-serine residue
Mass and charge balanced.
EC numbers: 2.3.1.41 (beta-ketoacyl-[acyl-carrier-protein] synthase I); 2.3.1.85 (fatty-acid synthase system); 2.3.1.86 (fatty-acyl-CoA synthase system)

The same reaction in each source database:
- MetaCyc RXN-9650: a hexanoyl-[acp] + malonyl-CoA + H+ => a 3-oxooctanoyl-[acp] + CO2 + coenzyme A
- MetaCyc RXN66-622: a hexanoyl-[acp domain within a fatty acid synthase] + malonyl-CoA + H+ => a 3-oxooctanoyl-[acp domain within a fatty acid synthase] + CO2 + coenzyme A
